Pathway figure: Different biological activities of DCV-derived soluble CPE and sEV-CPE
Paper: Trafficking of hormones and trophic factors to secretory and extracellular vesicles: a historical perspective and new hypothesis. Y. Peng Loh, et al. Extracell Vesicles Circ Nucl Acids. 2023 Nov 23;4(4). PMC10906782, F8
Text mining of the figure suggests these Homo sapiens genes: CPE, HTR1E, BCL2

Caption: Different biological activities of DCV-derived soluble CPE and sEV-CPE. Soluble CPE secreted from high metastatic HCCH cells inds HTR1E receptors on recipient HCCH cells and activates ERK-BCL2 signaling pathway to promote survival under hypoxic stress. HCCH-derived sEVs that contain CPE are taken up by recipient low metastatic HCCL cells to enhance proliferation and invasion. HCCH: hepatocellular carcinoma; DCV: dense core vesicles; sEVs: small extracellular vesicles; CPE: carboxypeptidase E
